Pathway figure: Activation of mammalian target of rapamycin complex 1 (mTORC1)
Paper: Mammalian Target of Rapamycin: Hitting the Bull's-Eye for Neurological Disorders. Zhao Zhong Chong, et al. Oxid Med Cell Longev. 2010 Nov-Dec;3(6):374-391. PMC3154047, F1
Text mining of the figure suggests these Homo sapiens genes: TSC1, TSC2, RHEB, MLST8, MTOR

Caption: Activation of mammalian target of rapamycin complex 1 (mTORC1). Growth factors activate mTORC1 through both phosphoinositide 3 kinase (PI 3-K)-Akt and Ras-extracellular signal-regulated kinase (ER K) mediated pathways. Activation of Akt is dependent upon PI 3-K. Growth factors or cytokines, can stimulate the recruitment of PI 3-K to the plasma membrane. Following activation, PI 3-K phosphorylates membrane glycerophospholipid phosphatidylinositol-4,5-bisphosphate [PI (4,5)P2] resulting in the production of phosphatidylinositol-3,4,5-trisphosphate (PIP3) and phosphatidylinositol- 3,4-disphosphate (PIP2). Akt is translocated from the cytosol to the plasma membrane through the binding to PIP2 and PIP3 through its PH domain. As a result of this sequence of events, Akt becomes available for phosphorylation by its upstream kinases, such as phosphoinositidedependent kinase 1 (PDK1). Activated Akt can phosphorylate tuberous sclerosis complex-2 (TSC2), resulting in the disruption of its interaction with TSC1, activation of Ras homologue enriched in brain (Rheb) and subsequent activation of mTORC1. Akt can also directly phosphorylate proline rich Akt substrate 40 kDa (PRAS40) and reduce its binding to regulatory associated protein of mTOR (Raptor) and release its suppression of mTORC1. In the ER K mediated mTORC1 activating pathway, ER K is activated upon Ras induced activation of mitogen activated kinase/ER K kinase (MEK) and then phosphorylation of TSC2 ensues. ER K also can activate the ribosomal S6 kinase (RSK), which phosphorylates Raptor resulting in the activation of mTORC1. Oxygen deprivation or hypoxia reduces cellular ATP level and stimulates AMP activated protein kinase (AMPK) which may induce the expression of transcriptional regulation of DNA damage response 1 (RE DD1), releasing TSC2 from the binding to protein 14-3-3 and inhibiting mTORC1 activity. Similarly, cellular energy deficiency also activates AMPK, which phosphorylates TSC2 promoting its GTPase activating protein activity and turning Rheb-GTP into Rheb-GDP and subsequent inhibits mTORC1 activity. AMPK induced phosphorylation of Raptor on serine 722 and 792 also results in the inhibition of mTORC1 activity. Amino acids can induce relocalization of mTORC1 and activate Rag GTPase, which binds to Raptor and activates mTORC1. Upon activation, mTORC1 phosphorylates its two major downstream targets p70 ribosome S6 kinase (p70S6K) and eukaryotic initiation factor 4E-binding protein 1 (4EBP1).
